estradiol-17 beta-glucuronide
Homo sapiens, Comparative Toxicogenomics Database, MeSH C025483

Estradiol-17 beta-glucuronide results in increased activity of protein:
- ABCC3 (PMID 17569508)

Interactions in context:
- ABCA8 protein results in increased uptake of estradiol-17 beta-glucuronide (PMID 12379217)
- Adenosine Triphosphate affects the reaction [ABCA8 protein results in increased uptake of estradiol-17 beta-glucuronide] (PMID 12379217)
- Digoxin inhibits the reaction [ABCA8 protein results in increased uptake of estradiol-17 beta-glucuronide] (PMID 12379217)
- dofequidar inhibits the reaction [ABCA8 protein results in increased uptake of estradiol-17 beta-glucuronide] (PMID 12379217)
- ochratoxin A inhibits the reaction [ABCA8 protein results in increased uptake of estradiol-17 beta-glucuronide] (PMID 12379217)
- Probenecid inhibits the reaction [ABCA8 protein results in increased uptake of estradiol-17 beta-glucuronide] (PMID 12379217)
- Verapamil inhibits the reaction [ABCA8 protein results in increased uptake of estradiol-17 beta-glucuronide] (PMID 12379217)
- verlukast inhibits the reaction [ABCA8 protein results in increased uptake of estradiol-17 beta-glucuronide] (PMID 12379217)
- ABCB1 affects the susceptibility to estradiol-17 beta-glucuronide (PMID 9794924)
- ABCC1 protein affects the transport of estradiol-17 beta-glucuronide (PMID 11278867)
- ABCC1 protein mutant form results in increased transport of estradiol-17 beta-glucuronide (PMID 18336795)
- ABCC1 protein results in increased export of estradiol-17 beta-glucuronide (PMID 27297967)
- ABCC1 protein results in increased transport of estradiol-17 beta-glucuronide (PMID 18336795)
- ABCC1 protein results in increased uptake of estradiol-17 beta-glucuronide (PMID 11306701)
- Adenosine Triphosphate promotes the reaction [ABCC1 protein affects the transport of estradiol-17 beta-glucuronide] (PMID 15459206)
- BAY u9773 inhibits the reaction [ABCC1 protein mutant form results in increased transport of estradiol-17 beta-glucuronide] (PMID 18336795)
- BAY u9773 inhibits the reaction [ABCC1 protein results in increased transport of estradiol-17 beta-glucuronide] (PMID 18336795)
- estradiol-17 beta-glucuronide inhibits the reaction [ABCC1 protein affects the transport of Leukotriene C4] (PMID 11278867)
- estradiol-17 beta-glucuronide inhibits the reaction [Adenosine Diphosphate binds to ABCC1 protein] (PMID 18336795)
- estradiol-17 beta-glucuronide inhibits the reaction [Adenosine Diphosphate binds to ABCC1 protein mutant form] (PMID 18336795)
- estradiol-17 beta-glucuronide inhibits the reaction [Glutathione promotes the reaction [ABCC1 results in increased transport of methylarsine analog]] (PMID 21918036)
- [Glutathione co-treated with Apigenin] affects the reaction [ABCC1 protein results in increased uptake of estradiol-17 beta-glucuronide] (PMID 11306701)
- [Glutathione co-treated with naringenin] inhibits the reaction [ABCC1 protein results in increased uptake of estradiol-17 beta-glucuronide] (PMID 11306701)
- kaempferol affects the reaction [ABCC1 protein results in increased uptake of estradiol-17 beta-glucuronide] (PMID 11306701)
- Quercetin affects the reaction [ABCC1 protein results in increased uptake of estradiol-17 beta-glucuronide] (PMID 11306701)
- S-decylglutathione inhibits the reaction [ABCC1 protein mutant form results in increased transport of estradiol-17 beta-glucuronide] (PMID 18336795)
- S-decylglutathione inhibits the reaction [ABCC1 protein results in increased transport of estradiol-17 beta-glucuronide] (PMID 18336795)
- verlukast inhibits the reaction [ABCC1 protein mutant form results in increased transport of estradiol-17 beta-glucuronide] (PMID 18336795)
- verlukast inhibits the reaction [ABCC1 protein results in increased transport of estradiol-17 beta-glucuronide] (PMID 18336795)
- ABCC2 protein affects the export of estradiol-17 beta-glucuronide (PMID 15652233, 15901800)
- ABCC2 protein affects the transport of estradiol-17 beta-glucuronide (PMID 11500505, 12702717, 12704183)
- [Adenosine Triphosphate co-treated with ABCC2 protein] results in increased uptake of estradiol-17 beta-glucuronide (PMID 32003934)
- Bile Acids and Salts promotes the reaction [ABCC2 protein affects the transport of estradiol-17 beta-glucuronide] (PMID 12704183)
- estradiol-17 beta-glucuronide promotes the reaction [ABCC2 protein affects the transport of Bile Acids and Salts] (PMID 12704183)
- estradiol-17 beta-glucuronide results in decreased activity of and affects the localization of ABCC2 protein (PMID 29052767)
- Ethinyl Estradiol metabolite promotes the reaction [ABCC2 protein results in increased uptake of estradiol-17 beta-glucuronide] (PMID 14722317)
- Furosemide promotes the reaction [ABCC2 protein affects the transport of estradiol-17 beta-glucuronide] (PMID 12704183)
- Go 6976 inhibits the reaction [estradiol-17 beta-glucuronide affects the localization of ABCC2 protein] (PMID 29052767)
- Indomethacin promotes the reaction [ABCC2 protein affects the transport of estradiol-17 beta-glucuronide] (PMID 12702717, 12704183)
- Pantoprazole promotes the reaction [ABCC2 protein affects the transport of estradiol-17 beta-glucuronide] (PMID 12702717)
- Penicillin G promotes the reaction [ABCC2 protein affects the transport of estradiol-17 beta-glucuronide] (PMID 12702717)
- Probenecid promotes the reaction [ABCC2 protein affects the transport of estradiol-17 beta-glucuronide] (PMID 12704183)
- [SLCO1B1 protein co-treated with ABCC2 protein] results in increased transport of estradiol-17 beta-glucuronide (PMID 19628752)
- [SLCO1B1 protein co-treated with ABCC2 protein] results in increased uptake of estradiol-17 beta-glucuronide (PMID 18180276)
- [SLCO1B3 protein co-treated with ABCC2 protein] results in increased uptake of estradiol-17 beta-glucuronide (PMID 18180276)
- sulfanitran promotes the reaction [ABCC2 protein affects the transport of estradiol-17 beta-glucuronide] (PMID 12702717)
- verlukast inhibits the reaction [[Adenosine Triphosphate co-treated with ABCC2 protein] results in increased uptake of estradiol-17 beta-glucuronide] (PMID 32003934)
- ABCC3 protein affects the transport of estradiol-17 beta-glucuronide (PMID 12704183)
- ABCC3 protein results in increased transport of estradiol-17 beta-glucuronide (PMID 19114588)
- Bile Acids and Salts inhibits the reaction [ABCC3 protein affects the transport of estradiol-17 beta-glucuronide] (PMID 12704183)
- Ethinyl Estradiol metabolite promotes the reaction [ABCC3 protein results in increased uptake of estradiol-17 beta-glucuronide] (PMID 14722317)
- Furosemide inhibits the reaction [ABCC3 protein affects the transport of estradiol-17 beta-glucuronide] (PMID 12704183)
- Indomethacin inhibits the reaction [ABCC3 protein affects the transport of estradiol-17 beta-glucuronide] (PMID 12704183)
- Probenecid inhibits the reaction [ABCC3 protein affects the transport of estradiol-17 beta-glucuronide] (PMID 12704183)
- resveratrol-4'-O-glucuronide inhibits the reaction [ABCC3 protein results in increased transport of estradiol-17 beta-glucuronide] (PMID 19114588)
- Resveratrol metabolite promotes the reaction [ABCC3 protein results in increased transport of estradiol-17 beta-glucuronide] (PMID 19114588)
- ABCC4 gene SNP affects the export of estradiol-17 beta-glucuronide (PMID 27659809)
- ABCC4 protein results in increased export of estradiol-17 beta-glucuronide (PMID 27659809)
- ABCC4 protein results in increased transport of estradiol-17 beta-glucuronide (PMID 11856762)
- ABCG2 protein results in increased transport of estradiol-17 beta-glucuronide (PMID 18436619, 18829547)
- Glycyrrhetinic Acid inhibits the reaction [ABCG2 protein results in increased transport of estradiol-17 beta-glucuronide] (PMID 18436619)
- Lapatinib inhibits the reaction [ABCG2 protein results in increased transport of estradiol-17 beta-glucuronide] (PMID 18829547)
- SLC22A8 protein affects the transport of estradiol-17 beta-glucuronide (PMID 11306713)
- 2,2',4,4',5,6'-hexabromodiphenyl ether inhibits the reaction [SLCO1B1 results in increased import of estradiol-17 beta-glucuronide] (PMID 20176623)
- 2,2',4,4'-tetrabromodiphenyl ether inhibits the reaction [SLCO1B1 results in increased import of estradiol-17 beta-glucuronide] (PMID 20176623)
- 2-methoxy-N-(3-(4-((3-methyl-4-((6-methyl-3-pyridinyl)oxy)phenyl)amino)-6-quinazolinyl)-2-propenyl)acetamide inhibits the reaction [SLCO1B1 protein results in increased uptake of estradiol-17 beta-glucuronide] (PMID 19223659)
- 5,7-dihydroxy-6-methoxy-2-phenylchromen-4-one inhibits the reaction [SLCO1B1 protein results in increased uptake of estradiol-17 beta-glucuronide] (PMID 32305507)
- Atorvastatin inhibits the reaction [SLCO1B1 protein results in increased transport of estradiol-17 beta-glucuronide] (PMID 15616150)
- bafilomycin A1 inhibits the reaction [SLCO1B1 protein results in increased import of estradiol-17 beta-glucuronide] (PMID 26750564)
- Bezafibrate inhibits the reaction [SLCO1B1 protein results in increased uptake of estradiol-17 beta-glucuronide] (PMID 16316932)
- bilirubin ditaurine inhibits the reaction [SLCO1B1 protein results in increased import of estradiol-17 beta-glucuronide] (PMID 19560444)
- Bilirubin inhibits the reaction [SLCO1B1 protein results in increased import of estradiol-17 beta-glucuronide] (PMID 19560444)
- Biliverdine inhibits the reaction [SLCO1B1 protein results in increased import of estradiol-17 beta-glucuronide] (PMID 19560444)
- Chloroquine inhibits the reaction [SLCO1B1 protein results in increased import of estradiol-17 beta-glucuronide] (PMID 26750564)
- Coproporphyrins inhibits the reaction [SLCO1B1 protein results in increased import of estradiol-17 beta-glucuronide] (PMID 19560444)
- Deuteroporphyrins inhibits the reaction [SLCO1B1 protein results in increased import of estradiol-17 beta-glucuronide] (PMID 19560444)
- fenofibric acid inhibits the reaction [SLCO1B1 protein results in increased uptake of estradiol-17 beta-glucuronide] (PMID 16316932)
- Gemfibrozil inhibits the reaction [SLCO1B1 protein results in increased uptake of estradiol-17 beta-glucuronide] (PMID 16316932)
- Hematoporphyrins inhibits the reaction [SLCO1B1 protein results in increased import of estradiol-17 beta-glucuronide] (PMID 19560444)
- Lovastatin inhibits the reaction [SLCO1B1 protein results in increased transport of estradiol-17 beta-glucuronide] (PMID 15616150)
- Mesoporphyrins inhibits the reaction [SLCO1B1 protein results in increased import of estradiol-17 beta-glucuronide] (PMID 19560444)
- Monensin inhibits the reaction [SLCO1B1 protein results in increased import of estradiol-17 beta-glucuronide] (PMID 26750564)
- pentabromodiphenyl ether inhibits the reaction [SLCO1B1 results in increased import of estradiol-17 beta-glucuronide] (PMID 20176623)
- phytochlorin inhibits the reaction [SLCO1B1 protein results in increased import of estradiol-17 beta-glucuronide] (PMID 19560444)
- PKI 166 inhibits the reaction [SLCO1B1 protein affects the transport of estradiol-17 beta-glucuronide] (PMID 15280219)
- Protoporphyrins inhibits the reaction [SLCO1B1 protein results in increased import of estradiol-17 beta-glucuronide] (PMID 19560444)
- Rifampin inhibits the reaction [SLCO1B1 protein results in increased import of estradiol-17 beta-glucuronide] (PMID 16479312, 26750564)
- Rifampin inhibits the reaction [SLCO1B1 protein results in increased uptake of estradiol-17 beta-glucuronide] (PMID 32305507)
- rifamycin SV inhibits the reaction [SLCO1B1 protein results in increased transport of estradiol-17 beta-glucuronide] (PMID 15616150)
- Simvastatin inhibits the reaction [SLCO1B1 protein results in increased transport of estradiol-17 beta-glucuronide] (PMID 15616150)
- SLCO1B1 protein affects the uptake of estradiol-17 beta-glucuronide (PMID 15652233)
- SLCO1B1 protein mutant form results in decreased transport of estradiol-17 beta-glucuronide (PMID 19238167)
- SLCO1B1 protein results in increased import of estradiol-17 beta-glucuronide (PMID 16479312, 19560444, 26750564)
- SLCO1B1 protein results in increased transport of estradiol-17 beta-glucuronide (PMID 15616150, 19238167, 21457551)
- SLCO1B1 protein results in increased uptake of estradiol-17 beta-glucuronide (PMID 16316932, 19223659, 32305507)
- SLCO1B1 results in increased import of estradiol-17 beta-glucuronide (PMID 20176623)
- 2,2',4,4',5,6'-hexabromodiphenyl ether inhibits the reaction [SLCO1B3 results in increased import of estradiol-17 beta-glucuronide] (PMID 20176623)
- 2,2',4,4'-tetrabromodiphenyl ether inhibits the reaction [SLCO1B3 results in increased import of estradiol-17 beta-glucuronide] (PMID 20176623)
- darolutamide inhibits the reaction [SLCO1B3 protein results in increased import of estradiol-17 beta-glucuronide] (PMID 38491867)
- darolutamide metabolite inhibits the reaction [SLCO1B3 protein results in increased import of estradiol-17 beta-glucuronide] (PMID 38491867)
- pentabromodiphenyl ether inhibits the reaction [SLCO1B3 results in increased import of estradiol-17 beta-glucuronide] (PMID 20176623)
- Rifampin inhibits the reaction [SLCO1B3 protein results in increased uptake of estradiol-17 beta-glucuronide] (PMID 32003934, 32305507)
- SLCO1B3 protein results in increased import of estradiol-17 beta-glucuronide (PMID 38491867)
- SLCO1B3 protein results in increased uptake of estradiol-17 beta-glucuronide (PMID 32003934, 32305507, 34619012)
- SLCO1B3 results in increased import of estradiol-17 beta-glucuronide (PMID 20176623)

Effects on cell and tissue processes:
- estradiol-17 beta-glucuronide affects protein localization, in Caco-2 Cells, Cell Membrane (PMID 29052767)
- [estradiol-17 beta-glucuronide affects protein localization] which affects the localization of ABCC2 protein, in Caco-2 Cells, Cell Membrane (PMID 29052767)
- Go 6976 inhibits the reaction [estradiol-17 beta-glucuronide affects protein localization], in Caco-2 Cells, Cell Membrane (PMID 29052767)
- Go 6976 inhibits the reaction [[estradiol-17 beta-glucuronide affects protein localization] which affects the localization of ABCC2 protein], in Caco-2 Cells, Cell Membrane (PMID 29052767)
